Bag2 (MGI:MGI:1891254)
GO-CAM causal activity model. Organism: Mus musculus.

Annotated activities:
- Bag2 acts causally upstream of or within protein metabolic process [sequence orthology: GO_REF:0000008]